GUCY1A1 (Homo sapiens): relations recorded in Recon X
The pairs below are inferred automatically from reactions and complexes. Any citations are for those, not for the pair itself.

GUCY1A1 catalyses a step that follows the step catalysed by ALDH1A3 [PMID 1352257, 7601467, 7761400, 7777544, 7954658, 8838319 and 9 more]; ALDH3A1 [PMID 1352257, 7601467, 7761400, 7777544, 7954658, 8838319 and 9 more]; ALDH3B1 [PMID 1352257, 7601467, 7761400, 7777544, 7954658, 8838319 and 9 more]; ALDH3B2 [PMID 1352257, 7601467, 7761400, 7777544, 7954658, 8838319 and 9 more]; ITPA [PMID 1352257, 7601467, 7761400, 7777544, 7954658, 8838319 and 9 more]; NME1 [PMID 1352257, 7601467, 7761400, 7777544, 7954658, 8838319 and 9 more]; NME2 [PMID 1352257, 7601467, 7761400, 7777544, 7954658, 8838319 and 9 more]; NME3 [PMID 1352257, 7601467, 7761400, 7777544, 7954658, 8838319 and 8 more]; NME6 [PMID 1352257, 7601467, 7761400, 7777544, 7954658, 8838319 and 8 more].
GUCY1A1 catalyses a step that precedes the step catalysed by ABCC4 [PMID 1352257, 7601467, 7761400, 7777544, 7954658, 8838319 and 17 more]; PDE10A [PMID 1352257, 1356371, 7601467, 7761400, 7777544, 7954658 and 31 more]; PDE11A [PMID 1352257, 1356371, 7601467, 7761400, 7777544, 7954658 and 31 more]; PDE1B [PMID 1352257, 1356371, 7601467, 7761400, 7777544, 7954658 and 31 more]; PDE1C [PMID 1352257, 7601467, 7761400, 7777544, 7954658, 8786098 and 24 more]; PDE3A [PMID 1352257, 7601467, 7761400, 7777544, 7954658, 8786098 and 24 more]; PDE5A [PMID 1352257, 1356371, 7601467, 7761400, 7777544, 7954658 and 31 more]; PDE6A [PMID 1352257, 1356371, 1720239, 1722240, 2155175, 2161380 and 43 more]; PDE6B [PMID 1352257, 1356371, 1720239, 1722240, 2155175, 2161380 and 43 more]; PDE6C [PMID 1352257, 7601467, 7761400, 7777544, 7954658, 8786098 and 24 more]; PDE6D [PMID 1352257, 7601467, 7761400, 7777544, 7954658, 8786098 and 24 more]; PDE6G [PMID 1352257, 1356371, 1720239, 1722240, 2155175, 2161380 and 43 more]; PDE6H [PMID 1352257, 7601467, 7761400, 7777544, 7954658, 8786098 and 24 more].
GUCY1A1 controls consumption of GTP(4-) [PMID 1352257, 1356371, 7601467, 7761400, 7777544, 7954658 and 13 more].
GUCY1A1 controls production of 3',5'-cyclic GMP(1-) [PMID 1352257, 7601467, 7761400, 7777544, 7954658, 8838319 and 8 more].
GUCY1A1 is in a complex with GUCY1B1 [PMID 1683630, 2466984, 14681455, 23505436]; GUCY1B2.